MNXR165916: reaction in the MetaNetX namespace

Reaction: CO2 (MNXM13) + (8Z,11Z,14Z)-heptadecatrienal (MNXM56122) + H2O (WATER) = H(+) (MNXM1) + (R)-2-hydroperoxy-(9Z,12Z,15Z)-octadecatrienoate (MNXM34266)
Mass and charge balanced.

The same reaction in each source database:
- Rhea 17965: (R)-2-hydroperoxy-(9Z,12Z,15Z)-octadecatrienoate + H(+) = (8Z,11Z,14Z)-heptadecatrienal + CO2 + H2O
